Pathway: CTP biosynthesis via de novo pathway
Organism: Chlorobium luteolum (strain DSM 273 / BCRC 81028 / 2530) (Pelodictyon luteolum)

Class: Pyrimidine metabolism

Sub-pathway: UDP from UMP (UMPK route)
Step 1 of 1: Uridylate kinase, gene pyrH (Plut_0405), UniProt Q3B5T8, EC 2.7.4.22
  UMP + ATP = UDP + ADP [RHEA:24400]
  Regulation: Allosterically activated by GTP. Inhibited by UTP.
  Location: Cytoplasm
  Evidence for the pathway: by sequence model

Sub-pathway: CTP from UDP
Step 2 of 2: CTP synthase, gene pyrG (Plut_0100), UniProt Q3B6P1, EC 6.3.4.2
  UTP + L-glutamine + ATP + H2O = CTP + L-glutamate + ADP + phosphate + 2 H(+) [RHEA:26426]
  L-glutamine + H2O = L-glutamate + NH4(+) [RHEA:15889]
  UTP + NH4(+) + ATP = CTP + ADP + phosphate + 2 H(+) [RHEA:16597]
  Regulation: Allosterically activated by GTP, when glutamine is the substrate; GTP has no effect on the reaction when ammonia is the substrate. The allosteric effector GTP functions by stabilizing the protein conformation that binds the tetrahedral intermediate(s) formed during glutamine hydrolysis. Inhibited by the product CTP, via allosteric rather than competitive inhibition.
  Evidence for the pathway: by sequence model
